An enzyme

Reaction:
  UTP + [protein-PII] = diphosphate + uridylyl-[protein-PII]

Reactions in KEGG:
  UTP + [Protein-PII] <=> Diphosphate + Uridylyl-[protein-PII] (R04733)

Substrates:
  UTP; [protein-PII]

Products:
  diphosphate; uridylyl-[protein-PII]

Name of this enzyme: [protein-PII] uridylyltransferase
EC 2.7.7.59
Class: Transferases > Transferring phosphorus-containing groups > Nucleotidyltransferases
Systematic name: UTP:[protein-PII] uridylyltransferase
Also called: PII uridylyl-transferase; uridyl removing enzyme

Comment:
  The enzyme uridylylates and de-uridylylates the small trimeric protein PII. The enzymes from Escherichia coli and Salmonella typhimurium have been wrongly identified, in some databases, as EC 2.7.7.12 (UDP-glucose---hexose-1-phosphate uridylyltransferase), from which it differs greatly in both reaction catalysed and sequence.

Orthologs:
  [protein-PII] uridylyltransferase (glnD, K00990): E. coli glnD

History:
  EC 2.7.7.59 created 1999

References:
  Garcia E and Rhee SG. Cascade control of Escherichia coli glutamine synthetase. Purification and properties of PII uridylyltransferase and uridylyl-removing enzyme. J Biol Chem 258:2246-53 (1983) PMID:6130097
  van Heeswijk WC et al. The genes of the glutamine synthetase adenylylation cascade are not regulated by nitrogen in Escherichia coli. Mol Microbiol 9:443-57 (1993) PMID:8412694
